References for The Concentrative Nucleoside Transporter (CNT) Family (TC 2.A.41)

Almagro, G., A.M. Viale, M. Montero, F.J. Muñoz, E. Baroja-Fernández, H. Mori, and J. Pozueta-Romero. (2018). A cAMP/CRP-controlled mechanism for the incorporation of extracellular ADP-glucose in Escherichia coli involving NupC and NupG nucleoside transporters. Sci Rep 8: 15509.
Altaweraqi, R.A., S.Y.M. Yao, K.M. Smith, C.E. Cass, and J.D. Young. (2020). HPLC reveals novel features of nucleoside and nucleobase homeostasis, nucleoside metabolism and nucleoside transport. Biochim. Biophys. Acta. Biomembr 183247. [Epub: Ahead of Print]
Astigiano, C., A. Benzi, M.E. Laugieri, F. Piacente, L. Sturla, L. Guida, S. Bruzzone, and A. De Flora. (2022). Paracrine ADP Ribosyl Cyclase-Mediated Regulation of Biological Processes. Cells 11:.
Beaman, T.C., A.D. Hitchins, K. Ochi, N. Vasantha, T. Endo, and E. Freese. (1983). Specificity and control of uptake of purines and other compounds in Bacillus subtilis. J. Bacteriol. 156: 1107-1117.
Che, M., D.F. Ortiz, and I.M. Arias. (1995). Primary structure and functional expression of a cDNA encoding the bile canalicular, purine-specific Na+-nucleoside cotransporter. J. Biol. Chem. 270: 13596-13599.
Craig, J.E., Y. Zhang, and M.P. Gallagher. (1994). Cloning of the nupC gene of Escherichia coli encoding a nucleoside transport system, and identification of an adjacent insertion element, IS 186. Mol. Microbiol. 11: 1159-1168.
Drápela, S., R. Fedr, P. Khirsariya, K. Paruch, M. Svoboda, and K. Souček. (2018). Flow Cytometric Analysis of Nucleoside Transporters Activity in Chemoresistant Prostate Cancer Model. Klin Onkol 31: 140-144.
Duan, H., Y. Zhou, X. Shi, Q. Luo, J. Gao, L. Liang, W. Liu, L. Peng, D. Deng, and J. Hu. (2021). Allosteric and transport modulation of human concentrative nucleoside transporter 3 at the atomic scale. Phys Chem Chem Phys 23: 25401-25413.
Elwi, A.N., V.L. Damaraju, S.A. Baldwin, J.D. Young, M.B. Sawyer, and C.E. Cass. (2006). Renal nucleoside transporters: physiological and clinical implications. Biochem Cell Biol 84: 844-58.
Ferrada, E. and G. Superti-Furga. (2022). A structure and evolutionary-based classification of solute carriers. iScience 25: 105096.
Hamilton, S.R., S.Y.M. Yao, J.C. Ingram, D.A. Hadden, M.W.L. Ritzel, M.P. Gallagher, P.J.F. Henderson, C.E. Cass, J.D. Young, and S.A. Baldwin. (2001). Subcellular distribution and membrane topology of the mammalian concentrative Na+-nucleoside cotransporter rCNT1. J. Biol. Chem. 276: 27981-27988.
Hesler, R.A., J.J. Huang, M.D. Starr, V.M. Treboschi, A.G. Bernanke, A.B. Nixon, S.J. McCall, R.R. White, and G.C. Blobe. (2016). TGF-β-Induced Stromal CYR61 Promotes Resistance to Gemcitabine in Pancreatic Ductal Adenocarcinoma Through Down-Regulation of the Nucleoside Transporters hENT1 and hCNT3. Carcinogenesis. [Epub: Ahead of Print]
Huang, Q.-Q., S.Y.M. Yao, M.W.L. Ritzel, A.R.P. Paterson, C.E. Cass, and J.D. Young. (1994). Cloning and functional expression of a complementary DNA encoding a mammalian nucleoside transport protein. J. Biol. Chem. 269: 17757-17760.
Johansen, L.E., P. Nygaard, C. Lassen, Y. Agerso, and H.H. Saxild. (2003). Definition of a second Bacillus subtilis pur regulon comprising the pur and xpt-pbuX operons plus pbuG, nupG (yxjA), and pbuE (ydhL). J. Bacteriol. 185: 5200-5209.
Larráyoz, I.M., F.J. Casado, M. Pastor-Anglada, and M.P. Lostao. (2004). Electrophysiological characterization of the human Na+/nucleoside cotransporter 1 (hCNT1) and role of adenosine on hCNT1 function. J. Biol. Chem. 279: 8999-9007.
Latek, D. (2017). Rosetta Broker for membrane protein structure prediction: concentrative nucleoside transporter 3 and corticotropin-releasing factor receptor 1 test cases. BMC Struct Biol 17: 8.
Loewen, S., A. Ng, S. Yao, C. Cass, S. Baldwin, and J. Young. (1999). Identification of amino acid residues responsible for the pyrimidine and purine nucleoside specificities of human concentrative Na+ nucleoside cotransporters hCNT1 and hCNT2. J. Biol. Chem. 274: 24475-24484.
Loewen, S.K., A.M. Ng, N.N. Mohabir, S.A. Baldwin, C.E. Cass, and J.D. Young. (2003). Functional characterization of a H+/nucleoside co-transporter (CaCNT) from Candida albicans, a fungal member of the concentrative nucleoside transporter (CNT) family of membrane proteins. Yeast 20: 661-675.
Maaroufi, H.O., L. Pauchova, Y.H. Lin, B.C. Wu, L. Rouhova, L. Kucerova, L.C. Vieira, M. Renner, H. Sehadova, M. Hradilova, and M. Zurovec. (2022). Mutation in alters spermatid maturation and mating behavior. Front Cell Dev Biol 10: 945572.
Owen, R.P., I. Badagnani, and K.M. Giacomini. (2006). Molecular determinants of specificity for synthetic nucleoside analogs in the concentrative nucleoside transporter, CNT2. J. Biol. Chem. 281: 26675-26682.
Patching, S.G., S.A. Baldwin, A.D. Baldwin, J.D. Young, M.P. Gallagher, P.J. Henderson, and R.B. Herbert. (2005). The nucleoside transport proteins, NupC and NupG, from Escherichia coli: specific structural motifs necessary for the binding of ligands. Org Biomol Chem 3: 462-470.
Ritzel, M.W., S.Y.M. Yao, A.M.L. Ng, J.R. Mackey, C.E. Cass, and J.D. Young. (1998). Molecular cloning, functional expression and chromosomal localization of a cDNA encoding a human Na+/nucleoside cotransporter (hCNT2) selective for purine nucleosides and uridine. Mol. Membrane Biol. 15: 203-211.
Ritzel, M.W.L., A.M.L. Ng, S.Y.M. Yao, K. Graham, S.K. Loewen, K.M. Smith, R.G. Ritzel, D.A. Mowles, P. Carpenter, X.Z. Chen, E. Karpinski, R.J. Hyde, S.A. Baldwin, C.E. Cass, and J.D. Young. (2001). Molecular identification and characterization of novel human and mouse concentrative Na+ nucleoside cotransporter proteins (hCNT3 and mCNT3) broadly selective for purine and pyrimidine nucleosides (system cib). J. Biol. Chem. 276: 2914-2927.
Ritzel, M.W.L., S.Y.M. Yao, M.-Y. Huang, J.F. Elliott, C.E. Cass, and J.D. Young. (1997). Molecular cloning and functional expression of cDNAs encoding a human Na+-nucleoside cotransporter (hCNT1). Am. J. Physiol. 272: C707-C714.
Saier, M.H., Jr., B.H. Eng, S. Fard, J. Garg, D.A. Haggerty, W.J. Hutchinson, D.L. Jack, E.C. Lai, H.J. Liu, D.P. Nusinew, A.M. Omar, S.S. Pao, I.T. Paulsen, J.A. Quan, M. Sliwinski, T.-T. Tseng, S. Wachi, and G.B. Young. (1999). Phylogenetic characterization of novel transport protein families revealed by genome analyses. Biochim. Biophys. Acta 1422: 1-56.
Smith, K.M., M.D. Slugoski, S.K. Loewen, A.M. Ng, S.Y. Yao, X.Z. Chen, E. Karpinski, C.E. Cass, S.A. Baldwin, and J.D. Young. (2005). The broadly selective human Na+/nucleoside cotransporter (hCNT3) exhibits novel cation-coupled nucleoside transport characteristics. J. Biol. Chem. 280: 25436-25449.
Sun, L., H. Xie, J.C. Ingram, R.J. Hope, S.A. Baldwin, and S.G. Patching. (2017). Characterization of the Escherichia coli Concentrative Nucleoside Transporter NupC Using Computational, Biochemical, and Biophysical Methods. Biochemistry. [Epub: Ahead of Print]
Vergara-Jaque, A., C. Fenollar-Ferrer, D. Kaufmann, and L.R. Forrest. (2015). Repeat-swap homology modeling of secondary active transporters: updated protocol and prediction of elevator-type mechanisms. Front Pharmacol 6: 183.
Yao, S.Y., A.M. Ng, S.K. Loewen, C.E. Cass, S.A. Baldwin, and J.D. Young. (2002). An ancient prevertebrate Na+-nucleoside cotransporter (hfCNT) from the Pacific hagfish (Eptatretus stouti). Am. J. Physiol. Cell Physiol. 283: C155-168.
Zhou, Y., L. Liao, C. Wang, J. Li, P. Chi, Q. Xiao, Q. Liu, L. Guo, L. Sun, and D. Deng. (2020). Cryo-EM structure of the human concentrative nucleoside transporter CNT3. PLoS Biol 18: e3000790.